Relations of Homo sapiens AKAP12 in PhosphoSitePlus, through Pathway Commons

AKAP12 has its phosphorylation controlled by ATR [PMID 17525332, 21983960, 27251275, 27683220]; CDK1 [PMID 20736484, 21983960, 23063527, 23312004, 24719451, 32645325]; PRKACA [PMID 14657015, 17287340, 18452278, 18510355, 18578522, 18707149 and 28 more].